mir430c-4 (ZFIN:ZDB-MIRNAG-090929-216)
GO-CAM causal activity model. Organism: Danio rerio.

Annotated activities:
- mir430c-4 acts causally upstream of or within ventricular system development [genetic interaction: PMID 20448148]